Regulated operon: amyX
Organism: Bacillus subtilis 168
Source: DBTBS 4.1

Genes
Genes Synonyms Direction Genome position Function COG ID
amyX
- 3061651..3063807 COG1523G

Operon evidence: Genome analysis
Reference: Lapidus A, et al. (1997), Genbank AF008220

Promoters

No Data

Terminator

Terminator sequence Absolute position Position from stop codon Free energy [kcal/mol] Downstream of
TAAAGGACGGCTATTGATTAGCATATGAGACTCTCAATAGCTGTCTTTTTTATTTTTATA
     >>>>>>>>>>>>                <<<<<<<<<<<<
3061579..3061618
33..72
-18.4
amyX
